Diethylstilbestrol
Caenorhabditis elegans, Comparative Toxicogenomics Database, MeSH D004054

Diethylstilbestrol results in decreased expression of mRNA:
- C10G11.8, egg-4, vit-1 (PMID 16168746)

Diethylstilbestrol results in increased expression of mRNA:
- gst-4 (PMID 16168746)
